Reaction: NADP+ + D-Glucose 6-phosphate <-> H+ + NADPH + 6-Phospho-D-glucono-1,5-lactone (SABIO-RK)
Pathways: Pentose phosphate pathway
KEGG Reaction: R00835
MetaNetX Reaction: MNXR153710
Rhea Reaction: 15842
MetaCyc Reaction: GLU6PDEHYDROG-RXN

Aspergillus aculeatus: glucose-6-phosphate dehydrogenase (EC 1.1.1.49). Source: Purification and Properties of Glucose 6-Phosphate Dehydrogenase from Aspergillus aculeatus (PMID 16202239).
  NADP+ + D-Glucose 6-phosphate => H+ + NADPH + 6-Phospho-D-glucono-1,5-lactone; rate law Sequential Bi Bi; pH 7.5, 25 °C; kcat 83 s^-1, Kd(NADP+) 2.3e-05 ± 3e-06 M, kcat/Km(D-Glucose 6-phosphate) 1.1e+06 M^-1 s^-1, kcat/Km(NADP+) 1.4e+07 M^-1 s^-1, concentration(NADP+) 2e-05 to 0.0005 M, concentration(D-Glucose 6-phosphate) 5e-05 to 0.000833 M, Km(NADP+) 6e-06 ± 1e-06 M, Km(D-Glucose 6-phosphate) 7.5e-05 ± 6e-06 M
  NADP+ + D-Glucose 6-phosphate => NADPH + H+ + 6-Phospho-D-glucono-1,5-lactone; inhibited by D-Glucosamine 6-phosphate; rate law Competitive inhibition; pH 7.5, 25 °C; concentration(D-Glucosamine 6-phosphate) 0 to 0.005 M, Ki(D-Glucosamine 6-phosphate) 0.021 ± 0.001 M, concentration(D-Glucose 6-phosphate) 5e-05 to 0.000833 M, concentration(NADP+) 8.3e-05 M
  NADP+ + D-Glucose 6-phosphate => 6-Phospho-D-glucono-1,5-lactone + NADPH + H+; inhibited by D-Glucosamine 6-phosphate; rate law Noncompetitive inhibition; pH 7.5, 25 °C; Ki(D-Glucosamine 6-phosphate) 2.1e-05 ± 1e-06 M, Ki(D-Glucosamine 6-phosphate) 0.0042 ± 0.0001 M
  D-Glucose 6-phosphate + NADP+ => 6-Phospho-D-glucono-1,5-lactone + H+ + NADPH; rate law Product inhibition; pH 7.5, 25 °C; concentration(D-Glucose 6-phosphate) 0.000417 M, concentration(NADPH) 0 to 3.3e-05 M, Ki(NADPH) 2e-05 ± 1e-06 M, concentration(NADP+) 2e-05 to 0.0005 M
  NADP+ + D-Glucose 6-phosphate => 6-Phospho-D-glucono-1,5-lactone + NADPH + H+; rate law Product inhibition; pH 7.5, 25 °C; concentration(NADP+) 8.3e-05 M, concentration(NADPH) 0 to 3.3e-05 M, Ki(NADPH) 4.1e-05 ± 1e-06 M, concentration(D-Glucose 6-phosphate) 5e-05 to 0.0005 M, Ki(NADPH) 4.3e-05 ± 1e-06 M
Bos taurus: glucose 1-dehydrogenase (EC 1.1.1.47).
  D-Glucose 6-phosphate + NADP+ => 6-Phospho-D-glucono-1,5-lactone + H+ + NADPH; pH 8, 30 °C; Km(D-Glucose 6-phosphate) 0.0009 M, Km(D-Glucose 6-phosphate) 8e-05 M, kcat 1.5 ± 0.2 s^-1, concentration(D-Glucose 6-phosphate) 0 to 0.002 M
Burkholderia multivorans: glucose-6-phosphate dehydrogenase (EC 1.1.1.49). Source: Multiple forms of Pseudomonas multivorans glucose-6-phosphate and 6-phosphogluconate dehydrogenases: differences in size, pyridine nucleotide specificity, and susceptibility to inhibition by adenosine 5'-triphosphate (PMID 4402279).
  D-Glucose 6-phosphate + NADP+ => H+ + NADPH + 6-Phospho-D-glucono-1,5-lactone; rate law Michaelis-Menten; pH 8.5, 24 °C; concentration(D-Glucose 6-phosphate) 0.01 M, Vmax 0.0001167 mol s^-1 g^-1, concentration(unknown compound) 8.334e-06 to 3.333e-05 katal l^-1, concentration(NADP+) 0.0005 M, Km(NADP+) 4e-05 M
  NADP+ + D-Glucose 6-phosphate => H+ + 6-Phospho-D-glucono-1,5-lactone + NADPH; inhibited by ATP; rate law Michaelis-Menten; pH 8.5, 24 °C; concentration(NADP+) 0.0005 M, concentration(ATP) 0.005 M, Km(NADP+) 0.0001 M, concentration(unknown compound) 8.334e-06 to 3.333e-05 katal l^-1, concentration(D-Glucose 6-phosphate) 0.01 M, Vmax 5.667e-05 mol s^-1 g^-1
  NADP+ + D-Glucose 6-phosphate => NADPH + 6-Phospho-D-glucono-1,5-lactone + H+; inhibited by ATP; rate law Hill Cooperativity; pH 8.5, 24 °C; concentration(NADP+) 0.0005 M, concentration(unknown compound) 8.334e-06 to 3.333e-05 katal l^-1, Vmax 5.667e-05 mol s^-1 g^-1, S_half(D-Glucose 6-phosphate) 0.003 M, Hill coefficient(D-Glucose 6-phosphate) 2.25 ± 0.25, concentration(D-Glucose 6-phosphate) 0.01 M, concentration(ATP) 0.005 M
  NADP+ + D-Glucose 6-phosphate => 6-Phospho-D-glucono-1,5-lactone + NADPH + H+; rate law Michaelis-Menten; pH 8.5, 24 °C; concentration(unknown compound) 8.334e-06 to 3.333e-05 katal l^-1, concentration(D-Glucose 6-phosphate) 0.01 M, Km(NADP+) 5e-05 M, Vmax 5.667e-05 mol s^-1 g^-1, concentration(NADP+) 0.0005 M
  NADP+ + D-Glucose 6-phosphate => H+ + NADPH + 6-Phospho-D-glucono-1,5-lactone; rate law Hill Cooperativity; pH 8.5, 24 °C; concentration(unknown compound) 8.334e-06 to 3.333e-05 katal l^-1, concentration(NADP+) 0.0005 M, Vmax 5.667e-05 mol s^-1 g^-1, S_half(D-Glucose 6-phosphate) 0.02 M, Hill coefficient(D-Glucose 6-phosphate) 2.25 ± 0.25, concentration(D-Glucose 6-phosphate) 0.01 M
  NADP+ + D-Glucose 6-phosphate => H+ + NADPH + 6-Phospho-D-glucono-1,5-lactone; inhibited by ATP; rate law Hill Cooperativity; pH 8.5, 24 °C; concentration(ATP) 0.005 M, Hill coefficient(D-Glucose 6-phosphate) 2.25 ± 0.25, concentration(D-Glucose 6-phosphate) 0.01 M, concentration(NADP+) 0.0005 M, S_half(D-Glucose 6-phosphate) 0.003 M, Vmax 5.667e-05 mol s^-1 g^-1, concentration(unknown compound) 8.334e-06 to 3.333e-05 katal l^-1
  NADP+ + D-Glucose 6-phosphate => 6-Phospho-D-glucono-1,5-lactone + H+ + NADPH; inhibited by ATP; rate law Michaelis-Menten; pH 8.5, 24 °C; Km(NADP+) 5e-05 M, concentration(ATP) 0.005 M, concentration(D-Glucose 6-phosphate) 0.01 M, concentration(unknown compound) 8.334e-06 to 3.333e-05 katal l^-1, Vmax 5.667e-05 mol s^-1 g^-1, concentration(NADP+) 0.0005 M
  D-Glucose 6-phosphate + NADP+ => 6-Phospho-D-glucono-1,5-lactone + H+ + NADPH; inhibited by ATP; rate law Hill Cooperativity; pH 8.5, 24 °C; Hill coefficient(D-Glucose 6-phosphate) 2.25 ± 0.25, concentration(unknown compound) 8.334e-06 to 3.333e-05 katal l^-1, concentration(NADP+) 0.0005 M, concentration(D-Glucose 6-phosphate) 0.01 M, Vmax 0.0001167 mol s^-1 g^-1, concentration(ATP) 0.005 M, S_half(D-Glucose 6-phosphate) 0.04 M
Corynebacterium glutamicum: glucose-6-phosphate dehydrogenase (EC 1.1.1.49), zwf (Q8NQ63). Source: Enhancement of riboflavin production with Bacillus subtilis by expression and site-directed mutagenesis of zwf and gnd gene from Corynebacterium glutamicum (PMID 21194928).
  NADP+ + D-Glucose 6-phosphate => 6-Phospho-D-glucono-1,5-lactone + NADPH + H+; rate law Ordered Bi Bi; recombinant; pH 7.5, 30 °C; Km(NADP+) 8e-05 ± 2.12e-06 M, concentration(D-Glucose 6-phosphate) 0 to 0.005 M, Km(D-Glucose 6-phosphate) 0.0003155 ± 2.71e-06 M, concentration(NADP+) 0 to 0.002 M
  NADP+ + D-Glucose 6-phosphate => 6-Phospho-D-glucono-1,5-lactone + H+ + NADPH
  D-Glucose 6-phosphate + NADP+ => H+ + NADPH + 6-Phospho-D-glucono-1,5-lactone
Escherichia coli: glucose-6-phosphate dehydrogenase (EC 1.1.1.49), zwf (P0AC53). Source: The cofactor preference of glucose-6-phosphate dehydrogenase from Escherichia coli--modeling the physiological production of reduced cofactors (PMID 22519976).
  NADP+ + D-Glucose 6-phosphate => NADPH + 6-Phospho-D-glucono-1,5-lactone + H+; rate law Rapid equilibrium random Bi Bi; recombinant; pH 8, 25 °C; concentration(D-Glucose 6-phosphate) 0.00012 to 0.0021 M, concentration(NADP+) 8e-06 to 0.0006 M, kcat 174 ± 2 s^-1, Kd(D-Glucose 6-phosphate) 0.00044 ± 0.0001 M, Km(NADP+) 7.5e-06 ± 8e-07 M, Kd(NADP+) 1.9e-05 ± 4e-06 M, Km(D-Glucose 6-phosphate) 0.000174 ± 1.1e-05 M
  NADP+ + D-Glucose 6-phosphate => 6-Phospho-D-glucono-1,5-lactone + H+ + NADPH; rate law Mixed product inhibition; recombinant; pH 8, 25 °C; concentration(D-Glucose 6-phosphate) 0.002 M, concentration(NADPH) 0 to 0.0002 M, kcat 178 ± 2 s^-1, Ki(NADPH) 0.00209 ± 0.00046 M, Km(NADP+) 1.1e-05 ± 1e-06 M, Ki(NADPH) 3.8e-05 ± 4e-06 M
  NADP+ + D-Glucose 6-phosphate => H+ + NADPH + 6-Phospho-D-glucono-1,5-lactone; rate law Competitive product inhibition; recombinant; pH 8, 25 °C; Km(NADP+) 5.3e-06 ± 8e-07 M, concentration(D-Glucose 6-phosphate) 0.002 M, Ki(NADPH) 1.4e-05 ± 2e-06 M, kcat 176 ± 1 s^-1
  D-Glucose 6-phosphate + NADP+ => H+ + 6-Phospho-D-glucono-1,5-lactone + NADPH; rate law Competitive product inhibition; recombinant; pH 8, 25 °C; Ki(NADPH) 1.9e-05 ± 2.3e-06 M, Km(NADP+) 4.5e-06 ± 5e-07 M, kcat 152 ± 1 s^-1, concentration(D-Glucose 6-phosphate) 0.002 M
  NADP+ + D-Glucose 6-phosphate => 6-Phospho-D-glucono-1,5-lactone + NADPH + H+; rate law Competitive product inhibition; recombinant; pH 8, 25 °C; Ki(NADPH) 2.44e-05 ± 5e-07 M, concentration(D-Glucose 6-phosphate) 0.002 M, kcat 158 ± 1 s^-1, Km(NADP+) 6.2e-06 ± 1e-07 M
  D-Glucose 6-phosphate + NADP+ => 6-Phospho-D-glucono-1,5-lactone + NADPH + H+; rate law Competitive product inhibition; recombinant; pH 8, 25 °C; Km(D-Glucose 6-phosphate) 0.000163 ± 9e-06 M, kcat 165 ± 2 s^-1, Ki(NADPH) 0.000101 ± 9e-06 M, concentration(NADP+) 0.0002 M
Homo sapiens: glucose-6-phosphate dehydrogenase (EC 1.1.1.49), G6PD (P11413). Source: Purification and properties of human glucose-6-phosphate dehydrogenase made in E. coli (PMID 1540638).
  NADP+ + D-Glucose 6-phosphate => NADPH + H+ + 6-Phospho-D-glucono-1,5-lactone; recombinant; pH 8; Km(NADP+) 1.2e-05 ± 2e-06 M, Km(D-Glucose 6-phosphate) 6.9e-05 ± 3e-06 M
  D-Glucose 6-phosphate + NADP+ => NADPH + 6-Phospho-D-glucono-1,5-lactone + H+; rate law Product inhibition; recombinant; pH 8; Ki(NADPH) 1.4e-05 ± 3e-06 M
Homo sapiens: glucose-6-phosphate dehydrogenase (EC 1.1.1.49), G6PD (P11413). Source: Structural studies of glucose-6-phosphate and NADP+ binding to human glucose-6-phosphate dehydrogenase (PMID 15858258).
  NADP+ + D-Glucose 6-phosphate => NADPH + H+ + 6-Phospho-D-glucono-1,5-lactone
  values for mutant delta N-terminal 25, pH 8.0, 25.0 °C: Km(D-Glucose 6-phosphate) 4.2e-05 M, Km(NADP+) 6.45e-06 M, kcat(D-Glucose 6-phosphate) 208 s^-1, kcat(NADP+) 208 s^-1, kcat/Km(NADP+) 3.23e+07 M^-1 s^-1, kcat/Km(D-Glucose 6-phosphate) 5.02e+06 M^-1 s^-1
Mus musculus: glucose-6-phosphate dehydrogenase (EC 1.1.1.49), H6pd (Q8CFX1). Source: Localization and characteristics of hexose 6-phosphate dehydrogenase (glucose dehydrogenase) (PMID 4169027).
  D-Glucose 6-phosphate + NADP+ => NADPH + 6-Phospho-D-glucono-1,5-lactone + H+; tissue liver; pH 7.1, 37 °C; Km(D-Glucose 6-phosphate) 0 to 5e-06 M, concentration(NADP+) 0.0002 M
  NADP+ + D-Glucose 6-phosphate => 6-Phospho-D-glucono-1,5-lactone + H+ + NADPH; tissue liver; pH 9.6, 37 °C; Km(D-Glucose 6-phosphate) 0.00012 M, concentration(NADP+) 0.0002 M
  D-Glucose 6-phosphate + NADP+ => 6-Phospho-D-glucono-1,5-lactone + NADPH + H+; tissue liver; pH 9.6, 37 °C; concentration(D-Glucose 6-phosphate) 0.0006 M, Km(NADP+) 4e-06 M
Oncorhynchus mykiss: glucose 1-dehydrogenase (EC 1.1.1.47). Source: Glucose dehydrogenase in beef (Bos taurus) and rainbow trout (Oncorhynchus mykiss) liver: a comparative study (PMID 7553351).
  NADP+ + D-Glucose 6-phosphate => H+ + NADPH + 6-Phospho-D-glucono-1,5-lactone; tissue liver; pH 8, 30 °C; concentration(D-Glucose 6-phosphate) 0.002 M, kcat 12.7 ± 1.5 s^-1
Oncorhynchus mykiss: glucose-6-phosphate dehydrogenase (EC 1.1.1.49), G6PD (A5JNM0). Source: Glucose (hexose 6-phosphate) dehydrogenase in liver of rainbow trout (PMID 4397856).
  D-Glucose 6-phosphate + NADP+ => H+ + 6-Phospho-D-glucono-1,5-lactone + NADPH; tissue liver; rate law Michaelis-Menten; pH 10, 25 °C; Km(D-Glucose 6-phosphate) 0.0001 M, specific enz. activity 1.25e-07 katal l^-1, concentration(NADP+) 0.001 M
  D-Glucose 6-phosphate + NADP+ => H+ + 6-Phospho-D-glucono-1,5-lactone + NADPH; tissue liver; rate law Michaelis-Menten; pH 7.5, 25 °C; Km(D-Glucose 6-phosphate) 2e-05 M, specific enz. activity 1.25e-07 katal l^-1, concentration(NADP+) 0.001 M
Rattus norvegicus: glucose 1-dehydrogenase (EC 1.1.1.47). Source: Glucose dehydrogenase (hexose 6-phosphate dehydrogenase) and the microsomal electron transport system. Evidence supporting their possible functional relationship (PMID 422533).
  D-Glucose 6-phosphate + NADP+ => 6-Phospho-D-glucono-1,5-lactone + H+ + NADPH; tissue liver; rate law Michaelis-Menten; pH 7.5, 37 °C; concentration(NADP+) 0.0005 M, Vmax 1.083e-08 mol s^-1 g^-1, Km(D-Glucose 6-phosphate) 4.93e-05 M, concentration(D-Glucose 6-phosphate) 0 to 0.005 M, concentration(unknown compound) 1 mg/ml
Rattus norvegicus: glucose-6-phosphate dehydrogenase (EC 1.1.1.49).
  NADP+ + D-Glucose 6-phosphate => H+ + 6-Phospho-D-glucono-1,5-lactone + NADPH; rate law Michaelis-Menten; recombinant; pH 7.4, 22 °C; Km(D-Glucose 6-phosphate) 0.0002 ± 0.0001 M, Vmax 2.222e-07 ± 5.556e-08 M s^-1, concentration(D-Glucose 6-phosphate) 0 to 0.01 M, concentration(NADP+) 0.0008 M
  NADP+ + D-Glucose 6-phosphate => H+ + 6-Phospho-D-glucono-1,5-lactone + NADPH; rate law Michaelis-Menten; recombinant; pH 7.4, 22 °C; Vmax 3.222e-05 ± 7.722e-06 M s^-1, Km(D-Glucose 6-phosphate) 0.0019 ± 0.0004 M, concentration(NADP+) 0.0008 M, concentration(D-Glucose 6-phosphate) 0 to 0.01 M
  NADP+ + D-Glucose 6-phosphate => NADPH + H+ + 6-Phospho-D-glucono-1,5-lactone; rate law Michaelis-Menten; recombinant; pH 7.4, 22 °C; concentration(NADP+) 0.0008 M, Vmax 1.667e-07 ± 5.556e-08 M s^-1, concentration(D-Glucose 6-phosphate) 0 to 0.01 M, Km(D-Glucose 6-phosphate) 4e-05 ± 2e-05 M
Rattus norvegicus: glucose-6-phosphate dehydrogenase (EC 1.1.1.49), G6pdx (P05370). Source: Control of glucose utilization in working perfused rat heart (PMID 7929251).
  NADP+ + D-Glucose 6-phosphate => H+ + NADPH + 6-Phospho-D-glucono-1,5-lactone; tissue heart; Vmax 9.5e-05 M s^-1
Saccharomyces cerevisiae: glucose-6-phosphate dehydrogenase (EC 1.1.1.49), ZWF1 (P11412).
  NADP+ + D-Glucose 6-phosphate => 6-Phospho-D-glucono-1,5-lactone + H+ + NADPH; rate law Michaelis-Menten; recombinant; pH 6.5, 30 °C; kcat 202.4 ± 2.567 s^-1, concentration(D-Glucose 6-phosphate) 0 M, concentration(NADP+) 0.001 M, concentration(unknown compound) 6.666e-09 M, Km(D-Glucose 6-phosphate) 4.573e-05 ± 2.503e-06 M
Saccharomyces cerevisiae: glucose-6-phosphate dehydrogenase (EC 1.1.1.49), ZWF1 (P11412).
  NADP+ + D-Glucose 6-phosphate => 6-Phospho-D-glucono-1,5-lactone + H+ + NADPH; rate law Michaelis-Menten; recombinant; pH 6.5, 30 °C; Km(D-Glucose 6-phosphate) 4.57e-05 ± 2.608e-06 M, kcat 202 ± 2.67 s^-1, concentration(NADP+) 0.001 M, concentration(unknown compound) 6.666e-09 M, concentration(D-Glucose 6-phosphate) 0 M
Solanum tuberosum: glucose-6-phosphate dehydrogenase (EC 1.1.1.49), G6PDH (P37830). Source: Purification, characterization, and cDNA sequence of glucose-6-phosphate dehydrogenase from potato (Solanum tuberosum L.) (PMID 8180621).
  NADP+ + D-Glucose 6-phosphate => NADPH + 6-Phospho-D-glucono-1,5-lactone + H+; tissue tuber; rate law Michaelis-Menten; pH 8, 25 °C; concentration(unknown compound) 1.25e-06 mg/ml, Km(D-Glucose 6-phosphate) 0.00026 M, concentration(D-Glucose 6-phosphate) 5e-05 to 0.01 M, concentration(NADP+) 0.0002 M
  NADP+ + D-Glucose 6-phosphate => H+ + NADPH + 6-Phospho-D-glucono-1,5-lactone; tissue tuber; rate law Michaelis-Menten; pH 8, 25 °C; Km(NADP+) 6e-06 M, concentration(D-Glucose 6-phosphate) 0.002 M, concentration(unknown compound) 1.25e-06 mg/ml, concentration(NADP+) 0.001 to 0.1 M
  D-Glucose 6-phosphate + NADP+ => H+ + 6-Phospho-D-glucono-1,5-lactone + NADPH; tissue tuber; rate law Product inhibition; pH 8, 25 °C; concentration(NADP+) 5e-06 M, concentration(D-Glucose 6-phosphate) 0.002 M, Ki(NADPH) 1.1e-05 M
Sus scrofa: glucose 1-dehydrogenase (EC 1.1.1.47). Source: Affinity chromatography of glucose dehydrogenase (PMID 3350116).
  D-Glucose 6-phosphate + NADP+ => NADPH + 6-Phospho-D-glucono-1,5-lactone + H+; tissue liver; pH 7.5, 37 °C; Km(NADP+) 2.2e-06 ± 3e-07 M, Km(D-Glucose 6-phosphate) 3.6e-06 ± 6e-07 M
  D-Glucose 6-phosphate + NADP+ => H+ + 6-Phospho-D-glucono-1,5-lactone + NADPH; tissue liver; pH 10, 37 °C; Km(NADP+) 7.2e-06 ± 4e-07 M, Km(D-Glucose 6-phosphate) 8.3e-06 ± 5e-07 M
Sus scrofa: glucose 1-dehydrogenase (EC 1.1.1.47). Source: Characterization studies of glucose dehydrogenase (PMID 6641908).
  D-Glucose 6-phosphate + NADP+ => H+ + 6-Phospho-D-glucono-1,5-lactone + NADPH; tissue liver; pH 7.5, 37 °C; Vmax 1.717e-08 ± 1.333e-09 M s^-1, Kd(NADP+) 6.93e-06 ± 9.8e-07 M, Km(NADP+) 3.59e-06 ± 2.6e-07 M, concentration(NADP+) 1e-06 to 5e-05 M, concentration(unknown compound) 2.7e-08 M, Km(D-Glucose 6-phosphate) 2.09e-06 ± 1.4e-07 M
  D-Glucose 6-phosphate + NADP+ => NADPH + H+ + 6-Phospho-D-glucono-1,5-lactone; tissue liver; pH 10, 37 °C; Vmax 4.183e-08 ± 4.167e-09 M s^-1, Kd(NADP+) 4.66e-06 ± 4.7e-07 M, concentration(unknown compound) 2.7e-08 M, concentration(NADP+) 1e-06 to 5e-05 M, Km(D-Glucose 6-phosphate) 7.17e-06 ± 2.3e-07 M, Km(NADP+) 6.17e-05 ± 2.5e-06 M
Sus scrofa: glucose-6-phosphate dehydrogenase (EC 1.1.1.49). Source: Glucose-6-phosphate dehydrogenase. Purification and partial characterization (PMID 4439).
  D-Glucose 6-phosphate + NADP+ => H+ + NADPH + 6-Phospho-D-glucono-1,5-lactone; tissue liver; pH 8.5, 30 °C; Km(NADP+) 5.4e-06 M, concentration(NADP+) 0 to 5e-05 M, concentration(D-Glucose 6-phosphate) 0 to 0.001 M, Km(D-Glucose 6-phosphate) 3.6e-06 M